Organism: Homo sapiens
EC: 1.6.5.3; 1.6.99.3

Function:
Core subunit of the mitochondrial membrane respiratory chain NADH dehydrogenase (Complex I) that is believed to belong to the minimal assembly required for catalysis. Complex I functions in the transfer of electrons from NADH to the respiratory chain. The immediate electron acceptor for the enzyme is believed to be ubiquinone (By similarity).

Reactions catalysed:
Doxorubicin + NADH => Doxorubicin-semiquinone + NAD

Enzyme or complex: NADH dehydrogenase [ubiquinone] iron-sulfur protein 3, mitochondrial (NDUFS3, UniProt O75489)